Relations of Homo sapiens FREM1 in Comparative Toxicogenomics Database, through Pathway Commons
Pathway Commons computed the links between genes from records about chemicals. Many just mean that two genes share a chemical or a treatment in the cited papers.

FREM1 has its expression controlled by NOG [PMID 27188386].
FREM1 has its state changed by CXCL8 [PMID 25435355, 28238931]; HSPA1A [PMID 25435355, 31730894].
FREM1 is affected by 2,3,7,8-tetrachlorodibenzodioxine [PMID 20106945, 21632981, 33387578, 33956508]; 4,4'-sulfonyldiphenol [PMID 30616060]; Benzo[k]fluoranthene [PMID 21635667]; FR900359 [PMID 37730182]; Indeno[1,2,3-cd]pyrene [PMID 21635667]; acrylamide [PMID 32763439, 35032568]; all-trans-retinoic acid [PMID 21934132, 23724009]; belinostat [PMID 27188386]; benzo[a]pyrene [PMID 20106945, 21632981, 25435355, 27901495, 30157460, 32234424]; benzo[e]pyrene [PMID 30157460]; bisphenol A [PMID 30903817, 31601247]; bisphenol F [PMID 31601247]; calcitriol [PMID 21592394]; carbamazepine [PMID 25979313]; copper(II) sulfate [PMID 19549813]; cyclosporin A [PMID 25562108, 27989131]; dorsomorphin [PMID 27188386]; doxorubicin [PMID 29803840]; fulvestrant [PMID 31601247]; iron dichloride [PMID 35984750]; mercury dibromide [PMID 26272509, 27188386]; methapyrilene [PMID 30157460]; nickel atom [PMID 25583101]; panobinostat [PMID 26272509, 27188386]; phenylmercury acetate [PMID 26272509, 27188386].
FREM1 is affected by quercetin [PMID 21632981]; sunitinib [PMID 31533062]; testosterone [PMID 21592394]; tetraphene [PMID 21635667]; trichostatin A [PMID 24935251, 26272509, 27188386]; urethane [PMID 28818685]; valproic acid [PMID 23179753, 24383497, 24935251, 26272509, 27188386].